Ligand: YARS
Organism: Homo sapiens

Receptors in cell-cell communication lists:
CXCR1 (C-X-C chemokine receptor type 1): listed by LRdb, NicheNet v1, Ramilowski 2015, iTALK; literature supported
EGFR (Epidermal growth factor receptor): listed by NicheNet v1; predicted
ITGA4 (Integrin alpha-4): listed by NicheNet v1; predicted
NTRK1 (High affinity nerve growth factor receptor): listed by NicheNet v1; predicted
RPSA (Small ribosomal subunit protein uS2): listed by NicheNet v1; predicted
SORT1 (Sortilin): listed by NicheNet v1; predicted
VCAM1 (Vascular cell adhesion protein 1): listed by NicheNet v1; predicted